MNXR196613: reaction in the MetaNetX namespace

Reaction: L-alanine (MNXM1105732) + L-proline (MNXM114) + 4 ATP (MNXM3) + lysergic acid (MNXM738780) + L-phenylalanine (MNXM741664) = 4 diphosphate (MNXM11) + ergotamam (MNXM1560142) + 3 H(+) (MNXM1) + 4 AMP (MNXM728294)
Mass and charge balanced.
Compounds:
- L-alanine (MNXM1105732; chebi:57972), C3H7NO2, charge 0, SMILES C[C@H]([NH3+])C(=O)[O-]
- L-proline (MNXM114; chebi:60039), C5H9NO2, charge 0, SMILES O=C([O-])[C@@H]1CCC[NH2+]1
- ATP (MNXM3; chebi:30616), C10H12N5O13P3, charge -4, SMILES NC1=NC=NC2=C1N=CN2[C@@H]1O[C@H](COP(=O)([O-])OP(=O)([O-])OP(=O)([O-])[O-])[C@@H](O)[C@H]1O
- lysergic acid (MNXM738780; chebi:6604), C16H16N2O2, charge 0, SMILES CN1C[C@H](C(=O)O)C=C2C3=CC=CC4=C3C(=CN4)C[C@H]21
- L-phenylalanine (MNXM741664; chebi:58095), C9H11NO2, charge 0, SMILES [NH3+][C@@H](CC1=CC=CC=C1)C(=O)[O-]
- diphosphate (MNXM11; chebi:33019), HO7P2, charge -3, SMILES [H]OP(=O)([O-])OP(=O)([O-])[O-]
- ergotamam (MNXM1560142; metacycM:CPD-26612), C33H36N5O4, charge 1, SMILES C[C@H](NC(=O)[C@@H]1C=C2C3=C4C(=CNC4=CC=C3)C[C@H]2[NH+](C)C1)C(=O)N1C(=O)[C@@H]2CCCN2C(=O)[C@@H]1CC1=CC=CC=C1
- H(+) (MNXM1; mnx:PROTON), H, charge 1, SMILES [H+]
- AMP (MNXM728294; chebi:456215), C10H12N5O7P, charge -2, SMILES NC1=NC=NC2=C1N=CN2[C@@H]1O[C@H](COP(=O)([O-])[O-])[C@@H](O)[C@H]1O

The same reaction in each source database:
- MetaCyc RXN-11399: lysergic acid + L-phenylalanine + L-proline + L-alanine + 4 ATP => ergotamam + 4 AMP + 4 diphosphate + 3 H+
